Wnt7a (MGI:MGI:98961)
GO-CAM causal activity model. Organism: Mus musculus.

Annotated activities:
- Wnt7a has frizzled binding; input Fzd7 [physical interaction: PMID 19497282]
- Wnt7a acts causally upstream of or within cerebellar granule cell differentiation (occurs in cerebellum; results in acquisition of features of granule cell) [direct assay: PMID 9405095]
- Wnt7a acts causally upstream of or within regulation of axon diameter [direct assay: PMID 9405095]
- Wnt7a acts causally upstream of or within somatic stem cell division [direct assay: PMID 19497282]
- Wnt7a acts causally upstream of or within animal organ morphogenesis [author statement supported by traceable reference: PMID 9889131]
- Wnt7a acts causally upstream of or within embryonic hindlimb morphogenesis (results in morphogenesis of foot) [genetic interaction: PMID 15880584]
- Wnt7a acts causally upstream of or within central nervous system vasculogenesis [genetic interaction: PMID 19023080]
- Wnt7a acts causally upstream of or within embryonic forelimb morphogenesis (results in morphogenesis of handplate) [mutant phenotype: MGI:MGI:48652]
- Wnt7a acts causally upstream of or within positive regulation of synapse assembly [direct assay: PMID 9405095]
- Wnt7a acts causally upstream of or within embryonic forelimb morphogenesis (results in morphogenesis of radius-ulna pre-cartilage condensation) [genetic interaction: PMID 15880584]
- Wnt7a acts causally upstream of or within embryonic forelimb morphogenesis (results in morphogenesis of hand) [genetic interaction: PMID 15880584, PMID 9362463]
- Wnt7a acts causally upstream of or within reproductive structure development (results in development of uterine horn) [mutant phenotype: MGI:MGI:48652]
- Wnt7a acts causally upstream of or within signal transduction [author statement supported by traceable reference: PMID 9889131]
- Wnt7a acts causally upstream of or within cell-cell signaling [author statement supported by traceable reference: PMID 9889131]
- Wnt7a acts causally upstream of or within positive regulation of gene expression [direct assay: PMID 19129494]
- Wnt7a acts causally upstream of or within reproductive structure development (results in development of ductus deferens) [mutant phenotype: MGI:MGI:48652]
- Wnt7a acts causally upstream of or within skeletal muscle satellite cell activation [direct assay: PMID 19497282]
- Wnt7a acts causally upstream of or within asymmetric protein localization involved in cell fate determination [direct assay: PMID 19497282]
- Wnt7a acts causally upstream of or within negative regulation of apoptotic process [mutant phenotype: PMID 15070830]
- Wnt7a acts causally upstream of or within dorsal/ventral pattern formation (occurs in limb) [mutant phenotype: PMID 9362463]
- Wnt7a acts causally upstream of or within forelimb morphogenesis (results in morphogenesis of forelimb digit 5) [mutant phenotype: MGI:MGI:48652]
- Wnt7a acts causally upstream of or within canonical Wnt signaling pathway (occurs in central nervous system) [genetic interaction: PMID 19023080]
- Wnt7a acts causally upstream of or within somatic stem cell population maintenance [mutant phenotype: PMID 19497282]
- Wnt7a acts causally upstream of or within dorsal/ventral pattern formation (occurs in hindlimb) [mutant phenotype: PMID 7885472]
- Wnt7a acts causally upstream of or within hindlimb morphogenesis (results in morphogenesis of hindlimb digit 5) [mutant phenotype: MGI:MGI:48652]
- Wnt7a acts causally upstream of or within synapse organization (occurs in cerebellum) [mutant phenotype: PMID 16818724]
- Wnt7a acts causally upstream of or within regulation of axonogenesis [direct assay: PMID 9405095]
- Wnt7a acts causally upstream of or within non-canonical Wnt signaling pathway [genetic interaction: PMID 19497282]
- Wnt7a acts causally upstream of or within response to estrogen [mutant phenotype: PMID 15070830]
- Wnt7a acts causally upstream of or within embryonic hindlimb morphogenesis (results in morphogenesis of tibia-fibula pre-cartilage condensation) [genetic interaction: PMID 15880584]
- Wnt7a acts causally upstream of or within positive regulation of endothelial cell migration [direct assay: PMID 19129494]
- Wnt7a acts causally upstream of or within reproductive structure development (results in development of oviduct) [mutant phenotype: MGI:MGI:48652]
- Wnt7a acts causally upstream of or within reproductive structure development (results in development of vagina) [mutant phenotype: MGI:MGI:48652]
- Wnt7a acts causally upstream of or within embryonic limb morphogenesis [genetic interaction: PMID 15242796]
- Wnt7a acts causally upstream of or within skeletal system morphogenesis [mutant phenotype: MGI:MGI:48652]
- Wnt7a acts causally upstream of or within regulation of cell population proliferation (occurs in uterus) [mutant phenotype: PMID 15070830]
- Wnt7a acts causally upstream of or within uterus development (results in development of uterine gland) [mutant phenotype: PMID 15073149]
- Wnt7a acts causally upstream of or within establishment of cell polarity [direct assay: PMID 19497282]
- Wnt7a acts causally upstream of or within angiogenesis [genetic interaction: PMID 19129494]
- Wnt7a acts causally upstream of or within skin morphogenesis [mutant phenotype: MGI:MGI:48652]
- Wnt7a acts causally upstream of or within neurotransmitter secretion (occurs in cerebellum; occurs in CNS neuron (sensu Vertebrata)) [genetic interaction: PMID 16818724]
- Wnt7a acts causally upstream of or within uterus development [mutant phenotype: PMID 15070830]
- Wnt7a acts causally upstream of or within regulation of cell population proliferation (occurs in myometrium) [mutant phenotype: PMID 15070830]
- Wnt7a acts causally upstream of or within skeletal muscle satellite cell maintenance involved in skeletal muscle regeneration [direct assay: PMID 19497282]
- Wnt7a has protein binding [physical interaction: PMID 10866835]
- Wnt7a has signaling receptor binding [author statement supported by traceable reference: PMID 9889131]
Other statements:
- Wnt7a (located in extracellular matrix) [direct assay: PMID 8167409]